MNXR150421: S-adenosyl-L-methionine:(S)-reticuline 7-O-methyltransferase

Reaction: (S)-reticuline + S-adenosyl-L-methionine = S-adenosyl-L-homocysteine + H(+) + (S)-laudanine
Mass and charge balanced.
Compounds:
- (S)-reticuline (MNXM1059; chebi:57873), C19H24NO4, charge 1, SMILES COC1=CC2=C(C=C1O)[C@H](CC1=CC(O)=C(OC)C=C1)[NH+](C)CC2
- S-adenosyl-L-methionine (MNXM1363767; chebi:59789), C15H23N6O5S, charge 1, SMILES C[S+](CC[C@H]([NH3+])C(=O)[O-])C[C@H]1O[C@@H](N2C=NC3=C2N=CN=C3N)[C@H](O)[C@@H]1O
- S-adenosyl-L-homocysteine (MNXM1102167; chebi:57856), C14H20N6O5S, charge 0, SMILES NC1=NC=NC2=C1N=CN2[C@@H]1O[C@H](CSCC[C@H]([NH3+])C(=O)[O-])[C@@H](O)[C@H]1O
- H(+) (MNXM1; mnx:PROTON), H, charge 1, SMILES [H+]
- (S)-laudanine (MNXM728987; chebi:75999), C20H26NO4, charge 1, SMILES COC1=CC2=C(C=C1OC)[C@H](CC1=CC(O)=C(OC)C=C1)[NH+](C)CC2
EC numbers: 2.1.1.-; 2.1.1.291 ((R,S)-reticuline 7-O-methyltransferase)

The same reaction in each source database:
- KEGG R10605 (S-adenosyl-L-methionine:(S)-reticuline 7-O-methyltransferase): (S)-Reticuline + S-Adenosyl-L-methionine <=> (S)-Laudanine + S-Adenosyl-L-homocysteine
- MetaCyc RXN-8700: S-adenosyl-L-methionine + (S)-reticuline => H+ + (S)-laudanine + S-adenosyl-L-homocysteine
- Rhea 10444: (S)-reticuline + S-adenosyl-L-methionine = (S)-laudanine + S-adenosyl-L-homocysteine + H(+)
- ModelSEED rxn14258 (S-adenosyl-L-methionine:(S)-reticuline methyltransferase 7-O-methyltransferase; R08787; S-adenosyl-L-methionine:(S)-reticuline 7-O-methyltransferase; S-adenosyl-L-methionine:(S)-reticuline methyltransferase7-O-methyltransferase): S-Adenosyl-L-methionine + (+)-Reticuline = S-Adenosyl-homocysteine + H+ + Laudanine
